Organism: Haemophilus influenzae (strain PittGG)

Regulator: Arginine repressor, gene argR (CGSHiGG_09770), UniProt A5UIX2
  Location: Cytoplasm
  Function: Regulates arginine biosynthesis genes.

Sub-pathway: L-arginine from L-ornithine and carbamoyl phosphate
Step 2 of 3: Argininosuccinate synthase, gene argG (CGSHiGG_02370), UniProt A5UFF8, EC 6.3.4.5
  L-citrulline + L-aspartate + ATP = 2-(N(omega)-L-arginino)succinate + AMP + diphosphate + H(+) [RHEA:10932]
  Location: Cytoplasm
  Evidence for the pathway: by sequence model
Step 3 of 3: Argininosuccinate lyase, gene argH (CGSHiGG_07550), UniProt A5UHW3, EC 4.3.2.1
  2-(N(omega)-L-arginino)succinate = fumarate + L-arginine [RHEA:24020]
  Location: Cytoplasm
  Evidence for the pathway: by sequence model

Pathway: L-arginine biosynthesis (amino-acid biosynthesis) in Haemophilus influenzae (strain PittGG).
